Possible molecular targets of the preventive effects of PT in Cr(VI)-induced ACD
Pterostilbene Attenuates Hexavalent Chromium-Induced Allergic Contact Dermatitis by Preventing Cell Apoptosis and Inhibiting IL-1β-Related NLRP3 Inflammasome Activation. Bour-Jr Wang, et al. J Clin Med. 2018 Dec;7(12):489. PMC6306791, F8

Possible molecular targets of the preventive effects of PT in Cr(VI)-induced ACD. Cr(VI) activated NLRP3 inflammasome activity and the p38 MAPK/MK2 signaling pathway leading to pro-inflammatory gene expression and resulting in keratinocyte cell death by apoptosis. The administration of PT inhibited cell death, the NLRP3 inflammasome and pro-inflammatory cytokines, which were regulated by ROS generation and ER stress and were related to Cr(VI)-induced ACD.

Candidate Homo sapiens genes, from OCR of the figure and alias matching: NLRP3, IL1B, ACD
